Downstream changes caused by activation of PERK on osteoblastogenesis
PERK signaling pathway in bone metabolism: Friend or foe?. Jiachao Guo, et al. Cell Prolif. 2021 Apr;54(4):e13011. PMC8016635, F2

Effects of downstream changes caused by activation of PERK on osteoblastogenesis. Phosphorylated elF2α, Nrf2, DAG, FOXO1 and enhanced activity of CaN have different impacts on osteogenic differentiation, respectively. Highly related diseases are also showed. Green squares indicate the expression of the genes

Possible Homo sapiens genes, matched automatically to the figure's text: DDR2, RUNX2, EIF2A, ATF4, CTNNB1, FOXO1, NFATC1, DKK2
Possible Mus musculus genes, matched automatically to the figure's text: Ddr2, Apk, Runx2, Eif2a, Atf4, Ctnnb1, Foxo1, Wnt4, Nfatc1, Dkk2
